Drug: Indoramin (USAN/INN)
KEGG drug D04531

[Properties]
Formula: C22H25N3O
Exact mass: 347.1998
Mol weight: 347.45

[Efficacy]
Antihypertensive, alpha1-Adrenergic receptor antagonist

[Targets]
ADRA1

[Pathways of the targets]
Neuroactive ligand-receptor interaction (hsa04080)
Adrenergic signaling in cardiomyocytes (hsa04261)
Vascular smooth muscle contraction (hsa04270)

[Interactions]
Drug interaction

[Class]
Cardiovascular agent
DG01466  Adrenergic receptor antagonist
DG01465  alpha-Adrenergic receptor antagonist
DG01457  alpha1-Adrenergic receptor antagonist
DG01739  Peripherally-acting antiadrenergic

[Classification]
Anatomical Therapeutic Chemical (ATC) classification > C CARDIOVASCULAR SYSTEM > C02 ANTIHYPERTENSIVES > C02C ANTIADRENERGIC AGENTS, PERIPHERALLY ACTING > C02CA Alpha-adrenoreceptor antagonists > C02CA02 Indoramin
Drug groups > Cardiovascular agent > DG01466  Adrenergic receptor antagonist > DG01465  alpha-Adrenergic receptor antagonist > DG01457  alpha1-Adrenergic receptor antagonist > DG00254  Indoramin
Drug groups > Cardiovascular agent > DG01739  Peripherally-acting antiadrenergic > DG00254  Indoramin
Target-based classification of drugs > G Protein-coupled receptors > Rhodopsin family > Adrenaline > ADRA1

[Comment]
Indole derivative
ATC code: C02CA02
Chemical structure group: DG00254

[Cross-references]
CAS: 26844-12-2
PubChem: 47206378
LigandBox: D04531
NIKKAJI: J10.427B
